Reactions of EC class 6.3.4 outside named pathways (BKMS-react)

1. ATP + biotin + apo-[propionyl-CoA:carbon-dioxide ligase (ADP-forming)] = AMP + diphosphate + [propionyl-CoA:carbon-dioxide ligase (ADP-forming)]
   enzyme: biotin-[propionyl-CoA-carboxylase (ATP-hydrolysing)] ligase (EC 6.3.4.10); biotin-[methylcrotonoyl-CoA-carboxylase] ligase (EC 6.3.4.11); biotin-[biotin carboxyl-carrier protein] ligase (EC 6.3.4.15); biotin-[methylmalonyl-CoA-carboxytransferase] ligase (EC 6.3.4.9)
   note: two-step reaction (see R01074 + R05145)   R05145 and R01074 are general reactions; two-step reaction (see R01074 + R05145)   R05145 and R01074 are general reactions; two-step reaction (see R01074 + R05145)   R05145 and R01074 are general reactions; two-step reaction (see R01074 + R05145)   R05145 and R01074 are general reactions; natural substrates
   ids: KEGG R04562,R04563,R04582,R04604; MetaCyc 6.3.4.10-RXN,6.3.4.9-RXN; SABIO-RK 4235; BRENDA BR131,BR132,BS369144
2. ATP + formate + dihydrofolate = ADP + phosphate + 10-formyldihydrofolate
   enzyme: formate-dihydrofolate ligase (EC 6.3.4.17)
   note: natural substrates
   ids: KEGG R02238; MetaCyc FORMATE--DIHYDROFOLATE-LIGASE-RXN; BRENDA BR138
3. N5-ethyl-L-glutamine + H2O = L-glutamate + ethylamine
   enzyme: glutamate-methylamine ligase (EC 6.3.4.12)
   note: natural substrates
   ids: KEGG R02930; MetaCyc THEANINE-HYDROLASE-RXN; BRENDA BR22706,BS407248
4. L-glutamic acid gamma-hydroxamate + H2O = L-Glu + hydroxylamine
   enzyme: CTP synthase (glutamine hydrolysing) (EC 6.3.4.2)
   note: natural substrates
   ids: MetaCyc RXN1R65-43; SABIO-RK 6921; BRENDA BS140245
5. ATP + Agmatine + [tRNA(Ile2)]-cytidine34 + H2O <=> [tRNA(Ile2)]-2-agmatinylcytidine34 + AMP + 2 Orthophosphate
   enzyme: tRNAIle2-agmatinylcytidine synthase (EC 6.3.4.22)
   note: natural substrates, nucleotide
   ids: BRENDA BR49269
6. [tRNAIle2]-cytidine34 + L-lysine + ATP = [tRNAIle2]-lysidine34 + AMP + diphosphate + H2O
   enzyme: tRNAIle-lysidine synthase (EC 6.3.4.19)
   note: natural substrates, nucleotide
   ids: BRENDA BR49270
7. [3-methylcrotonoyl-CoA-carboxylase]-L-lysine + biotin + ATP = [methylcrotonoyl-CoA carboxylase]-biotin-N6-L-lysine + diphosphate + AMP + H+
   enzyme: biotin-[methylcrotonoyl-CoA-carboxylase] ligase (EC 6.3.4.11)
   note: natural substrates, protein
   ids: MetaCyc 6.3.4.11-RXN
8. cytidine34 in tRNAIle2 + agmatine + ATP + H2O = agmatinylcytidine34 in tRNAIle2 + AMP + phosphate + H+
   enzyme: tRNAIle2-agmatinylcytidine synthase (EC 6.3.4.22)
   note: natural substrates, nucleotide
   ids: MetaCyc RXN-14344
9. cytidine34 in tRNAIle2 + L-lysine + ATP = lysidine34 in tRNAIle2 + AMP + diphosphate + H+
   enzyme: tRNAIle-lysidine synthase (EC 6.3.4.19)
   note: natural substrates, nucleotide
   ids: MetaCyc RXN-1961
10. ATP + biotin-carboxyl-carrier protein + CO2 = ADP + phosphate + carboxybiotin-carboxyl-carrier protein
   enzyme: biotin carboxylase (EC 6.3.4.14)
   note: natural substrates
   ids: BRENDA BS379262
11. 7-carboxy-7-carbaguanine + NH3 + ATP = 7-cyano-7-carbaguanine + AMP + diphosphate + H2O
   enzyme: 7-cyano-7-deazaguanine synthase (EC 6.3.4.20)
   note: natural substrates
   ids: BRENDA BS442226
12. ATP + biotin + apo-[acetyl-CoA carboxylase 1] = AMP + diphosphate + acetyl-CoA carboxylase 1
   enzyme: biotin-[biotin carboxyl-carrier protein] ligase (EC 6.3.4.15)
   note: natural substrates, generic, protein
   ids: BRENDA BS407122
13. ATP + biotin + apo-[acetyl-CoA carboxylase 2] = AMP + diphosphate + acetyl-CoA carboxylase 2
   enzyme: biotin-[biotin carboxyl-carrier protein] ligase (EC 6.3.4.15)
   note: natural substrates, generic, protein
   ids: BRENDA BS407123
14. ATP + biotin + apo-[acetyl-CoA carboxylase] = AMP + diphosphate + acetyl-CoA carboxylase
   enzyme: biotin-[biotin carboxyl-carrier protein] ligase (EC 6.3.4.15)
   note: natural substrates, generic, protein
   ids: BRENDA BS407121
15. ATP + agmatine + [tRNAIle2]-cytidine34 = [tRNAIle2]-2-agmatinylcytidine34 + AMP + diphosphate
   enzyme: tRNAIle2-agmatinylcytidine synthase (EC 6.3.4.22)
   note: natural substrates, generic, nucleotide
   ids: BRENDA BS419354
16. avitagged BirA + biotin + ATP = BirA-avitag-biotin + AMP + diphosphate
   enzyme: biotin-[biotin carboxyl-carrier protein] ligase (EC 6.3.4.15)
   note: natural substrates
   ids: BRENDA BS380561
17. ATP + biotin + apocarboxylase = AMP + diphosphate + holocarboxylase
   enzyme: biotin-[propionyl-CoA-carboxylase (ATP-hydrolysing)] ligase (EC 6.3.4.10); biotin-[biotin carboxyl-carrier protein] ligase (EC 6.3.4.15)
   note: natural substrates
   ids: BRENDA BS407126
18. avitag-tagged maltose-binding protein + biotin + ATP = maltose-binding protein-avitag-biotin + AMP + diphosphate
   enzyme: biotin-[biotin carboxyl-carrier protein] ligase (EC 6.3.4.15)
   note: natural substrates
   ids: BRENDA BS380560
19. ATP + biotin + apo-[propionyl CoA carboxylase] = AMP + diphosphate + propionyl CoA carboxylase
   enzyme: biotin-[propionyl-CoA-carboxylase (ATP-hydrolysing)] ligase (EC 6.3.4.10)
   note: natural substrates, generic, protein
   ids: BRENDA BS407124
20. ATP + biotin + apo-[propionyl-CoA carboxylase] = AMP + diphosphate + propionyl-CoA carboxylase
   enzyme: biotin-[propionyl-CoA-carboxylase (ATP-hydrolysing)] ligase (EC 6.3.4.10); biotin-[biotin carboxyl-carrier protein] ligase (EC 6.3.4.15)
   note: natural substrates, generic, protein
   ids: BRENDA BS407125
21. ATP + biotin + histone H4 = AMP + diphosphate + biotin-histone H4
   enzyme: biotin-[propionyl-CoA-carboxylase (ATP-hydrolysing)] ligase (EC 6.3.4.10)
   note: natural substrates
   ids: BRENDA BS407127
22. biotinyl-5'-AMP + apocarboxylase = holocarboxylase + AMP
   enzyme: biotin-[propionyl-CoA-carboxylase (ATP-hydrolysing)] ligase (EC 6.3.4.10); biotin-[biotin carboxyl-carrier protein] ligase (EC 6.3.4.15)
   note: natural substrates
   ids: BRENDA BS398827